Short-Chain Fatty Acids of Gut Microbiota Origin in Hypertension
The Role of Short-Chain Fatty Acids of Gut Microbiota Origin in Hypertension. Yeshun Wu, et al. Front Microbiol. 2021;12:730809. PMC8506212, F1

SCFAs can directly regulate blood pressure by binding to their receptors. Basal concentration of SCFAs could activate GPR41/GPR43, which triggers Gαi and/or Gαo to decrease cAMP, thereby inducing vasodilation and lowering the blood pressure level. A higher concentration of SCFAs could activate Olfr78, which triggers AC3 and Golf in the olfactory signalling pathway to induce cAMP production, thereby increasing renin release and inducing vasoconstriction. AC3, adenylate cyclase type 3; cAMP, cyclic adenosine monophosphate; GPR, G-protein-coupled receptor; Olfr, olfactory receptor; and SCFA, short-chain fatty acid.
